Intoxication pathways of cholera toxin (CT), heat-labile toxin (LT), Shiga toxin (Stx) and C
Non-Digestible Oligosaccharides and Short Chain Fatty Acids as Therapeutic Targets against Enterotoxin-Producing Bacteria and Their Toxins. Mostafa Asadpoor, et al. Toxins (Basel). 2021 Mar;13(3):175. PMC7996226, Figure 2

Intoxication pathways of cholera toxin (CT), heat-labile toxin (LT), Shiga toxin (Stx) and C. difficile toxins A and B (TcdA/TcdB). (A). TcdA/TcdB cytotoxicity pathways. After internalization through endocytosis, toxins reach acidified endosomes. Low pH induces structural conformations in the toxin delivery domain leading to pore formation and translocation of glucosyltransferase domain (GTD) into the host cytosol. Rho family proteins become inactivated when GTD transfers a glucose unit from uridine diphosphate (UDP)-glucose to the switch I region of GTPase, leading to pathogenic effects or cell death. (B) CT and LT cytotoxicity pathways. After endocytosis and travelling of CT and LT as holotoxins through the trans Golgi network (TGN) and the ER, their catalytic A1 subunit is cleaved and released inside the cytoplasm. Thereafter, the A1 fragment ADP-ribosylate the Gsα subunit of G-protein and consequently activates adenylyl cyclase (AC). Activation of AC leads to elevated levels of cyclic AMP (cAMP) that activate protein kinase A (PKA). PKA stimulates the secretion of Cl− through cystic fibrosis transmembrane regulator (CFTR) but provokes the inhibition of Na+ absorption leading to the disturbance of cellular ionic balance, and ultimately apoptosis. (C) STa cytotoxicity pathway. STa binds to guanylate cyclase C (GC-C) receptor and activates its intracellular catalytic domain, which induces cyclic GMP (cGMP). Elevated levels of cGMP activate cAMP-dependent PKA and inhibit phosphodiesterase 3 (PDE3). Subsequently, activated cAMP-dependent PKA along with PKGII, phosphorylate and open cystic fibrosis transmembrane conductance regulator (CFTR) Cl− channel. Through CFTR, Cl− and HCO3− are released in the intestinal lumen, while Na+ reabsorption is inhibited as PKA has the ability to block the NHE3 channel. These modulating effects on the ionic channels induced by STa, finally result in an electrolyte imbalance that causes cell death. (D) Stx cytotoxicity pathway. Stx is internalized inside host cells (endocytosis) within early endosomes. Afterwards, Stx is following a retrograde transportation pathway, which is directed towards the transGolgi network (TGN) and subsequently reaches the endoplasmic reticulum (ER). In the ER, the enzymatically active A1 fragment translocates into the cytoplasm. Thereafter, it cleaves one adenine residue from the 28S RNA of the ribosomal subunit and thus inhibits protein synthesis leading to cell death. Created with biorender.com (accessed on 20 November 2020).

Candidate Mus musculus genes, from OCR of the figure and alias matching: Sta, lt, Rho, ac
